ZNF628: pathway-derived functional interactions
Reactome functional interaction network. Organism: Homo sapiens.

- ZNF628 is acted on by [expression control] E2F6, MAX.